Cd36
Organism: Mus musculus
Protein name: Platelet glycoprotein 4

Receptors in cell-cell communication lists:
A0A0J9YTV4: listed by OmniPath ligrecextra; PMID 20037584
Tlr4 (Toll-like receptor 4): listed by OmniPath ligrecextra; PMID 20037584